D-Mannose 1-phosphate = D-Mannose 6-phosphate ( Fructose and Mannose metabolism )

Organism: Homo sapiens
Source: INOH (Pathway Commons 12) MI0024727

Steps:

1. Isomerization
D-Mannose 6-phosphate <=> D-Mannose 1-phosphate
Compartment: cell
Enzyme or catalyst: PGM2 | PMM1 | PMM2
Follows, from another pathway: D-Mannose 6-phosphate = D-Fructose 6-phosphate ( Fructose and Mannose metabolism )

Participating genes (3): PGM2, PMM1, PMM2